Relations of Homo sapiens ACLY in PhosphoSitePlus, through Pathway Commons

ACLY has its phosphorylation controlled by AKT1 [PMID 15302935, 17924679, 18088087, 18452278, 18669648, 18691976 and 49 more]; LYN [PMID 15592455, 16464493, 16493040, 17016520, 17360941, 19369195 and 13 more]; SRC [PMID 15592455, 16464493, 16493040, 17016520, 17360941, 19369195 and 12 more].